# HTR3C
Type: protein
Organism: Homo sapiens
Identifier: Q8WXA8
Protein name: 5-hydroxytryptamine receptor 3C

Curated causal relations that act on it:
serotonin (small molecule) up-regulates the activity of HTR3C by chemical activation.
  Evidence (PMID 25601315; Homo sapiens, neuron): Serotonin or 5-hydroxytryptamine (5-HT) remains one of the most widely studied chemical messengers. Serotonin produces a myriad of physiological effects in humans, mediated through 14 distinct receptor subtypes, of which 13 are G protein coupled receptors (GPCRs), and one ligand-gated cation channel